# MS4A4A
Organism: Homo sapiens
Protein name: Membrane-spanning 4-domains subfamily A member 4A

Ligands in cell-cell communication lists:
NRG1 (Pro-neuregulin-1, membrane-bound isoform): listed by CellPhoneDB (via LIANA), CellTalkDB, LIANA consensus; PMID 32103204